Curated chemical-gene interactions, Comparative Toxicogenomics Database
Organism: Rattus norvegicus

Interactions in context:
- the compound inhibits the reaction [Cyclophosphamide results in decreased expression of EPO mRNA] (PMID 19627214)

Compound: Astragali compound (MeSH C543477)
